Gene cluster studied by experiment.
Organism: uncultured bacterium
Genome: LR131279.1, 41-41664
Loci: VDS02515.1-VDS02538.1
Evidence: fosmid library screen, lectin binding assay
PMID: 31275257

Genes in order:

VDS02514.1, 42-1148 (+): Predicted ATPase (AAA+ superfamily)
VDS02515.1, 2747-2863 (+): hypothetical protein
VDS02516.1, 3023-6385 (+): surface proteins containing Ig-like domains-like
VDS02517.1, 6451-6720 (+): FIG00407373: hypothetical protein
VDS02518.1, 6725-7831 (+): FIG00405735: hypothetical protein
VDS02519.1, 7839-9491 (+): transporter, TC 3.A.1.106.15
VDS02520.1, 9532-10389 (+): FIG00413187: hypothetical protein
VDS02521.1, 10364-10825 (+): FIG00414138: hypothetical protein
VDS02522.1, 10853-11962 (-): CAZyme, GH171
VDS02523.1, 12067-12603 (+): signal transduction protein, HD
VDS02524.1, 12832-15429 (+): transporter, TC 1.B.42.1.8
VDS02525.1, 15519-16181 (-): Uracil-DNA glycosylase, family 1
VDS02526.1, 16829-19813 (+): transporter, TC 1.B.14.6.1
VDS02527.1, 19833-21536 (+): putative outer membrane protein probably involved in nutrient binding
VDS02528.1, 21592-22050 (+): FIG00409546: hypothetical protein
VDS02529.1, 22245-23702 (+): CAZyme, GH27
VDS02530.1, 23796-24836 (-): Aspartate--ammonia ligase
VDS02531.1, 25473-28697 (+): transporter, TC 1.B.14.6.1
VDS02532.1, 28717-30219 (+): transporter, TC 8.A.46.1.4
VDS02533.1, 30409-31992 (+): CAZyme, CBM93 + GH33
VDS02534.1, 31996-34002 (+): CAZyme, GH20
VDS02535.1, 34004-34669 (+): Beta-lactamase (Cephalosporinase)
VDS02536.1, 34732-36729 (+): CAZyme, CE3 + CE20
VDS02537.1, 36780-39323 (+): CAZyme, GH2
VDS02538.1, 39352-41664 (+): CAZyme, GH20

This is host glycan degradation locus of uncultured bacterium (PUL0094).